Pathway figure: Shema of the EGFR signalling pathway in intestinal epithelial regeneration, where phosphorylation of EGFR triggers activation of the PI3K, STAT3 and MAPK pathways, thereby causing epithelial regeneration
Paper: A Case Report on the Development of Ulcerative Colitis During Osimertinib Therapy for Epidermal Growth Factor Receptor Mutation‐Positive Non‐Small‐Cell Lung Cancer. Tomoki Tamura, et al. Respirol Case Rep. 2025 Jul;13(7). PMC12242356, F4
Automatic matches of the figure's words to Homo sapiens gene names (unchecked): EGFR, KRAS, HRAS, NRAS, PIK3CA, PIK3CB, PIK3CD, PIK3CG, PIK3R3, PIK3R4, PIK3R5, PIK3R6, PIK3R1, PIK3R2, ZHX2, ARAF, BRAF, RAF1, MAP2K7, MAP2K1, MAP2K2, AKT1, AKT2, AKT3, STAT3, EPHB2, MAPK1, MAPK3

Caption: Shema of the EGFR signalling pathway in intestinal epithelial regeneration, where phosphorylation of EGFR triggers activation of the PI3K, STAT3 and MAPK pathways, thereby causing epithelial regeneration. MAPK, mitogen‐activated protein kinase; PI3K, phosphatidylinositol 3‐kinase; STAT3, signal transducer and activator of transcription 3
